Regulated entity: Asn-tRNA(Asn)
Type: small molecule
Organism: Homo sapiens
Identifier: CHEBI:29265

Curated causal relations that act on it:
NARS1 (Asparagine--tRNA ligase, cytoplasmic) up-regulates the quantity of Asn-tRNA(Asn) (small molecule) by chemical modification.
  Evidence (PMID 32788587; Homo sapiens): Asparaginyl-tRNA synthetase1 (NARS1) is a member of the ubiquitously expressed cytoplasmic Class IIa family of tRNA synthetases required for protein translation. Asparaginyl-tRNA synthetase1 (NARS1) belongs to the class IIa family, based upon a 7 beta-strand protein structure. There are two NARS genes: NARS1 functions in the cytoplasm while NARS2 functions in mitochondria, solely responsible for asparagine tRNA charging in these locations.

NARS2 (Asparaginyl-tRNA synthetase) up-regulates the quantity of Asn-tRNA(Asn) (small molecule) by chemical modification.
  Evidence (PMID 32788587; Homo sapiens): Asparaginyl-tRNA synthetase1 (NARS1) is a member of the ubiquitously expressed cytoplasmic Class IIa family of tRNA synthetases required for protein translation. Asparaginyl-tRNA synthetase1 (NARS1) belongs to the class IIa family, based upon a 7 beta-strand protein structure. There are two NARS genes: NARS1 functions in the cytoplasm while NARS2 functions in mitochondria, solely responsible for asparagine tRNA charging in these locations.

asparagine (small molecule) up-regulates the quantity of Asn-tRNA(Asn) (small molecule) as its precursor.
  Evidence (PMID 32788587; Homo sapiens): Asparaginyl-tRNA synthetase1 (NARS1) is a member of the ubiquitously expressed cytoplasmic Class IIa family of tRNA synthetases required for protein translation. Asparaginyl-tRNA synthetase1 (NARS1) belongs to the class IIa family, based upon a 7 beta-strand protein structure. There are two NARS genes: NARS1 functions in the cytoplasm while NARS2 functions in mitochondria, solely responsible for asparagine tRNA charging in these locations.

tRNA(Asn) (small molecule) up-regulates the quantity of Asn-tRNA(Asn) (small molecule) as its precursor.
  Evidence (PMID 32788587; Homo sapiens): Asparaginyl-tRNA synthetase1 (NARS1) is a member of the ubiquitously expressed cytoplasmic Class IIa family of tRNA synthetases required for protein translation. Asparaginyl-tRNA synthetase1 (NARS1) belongs to the class IIa family, based upon a 7 beta-strand protein structure. There are two NARS genes: NARS1 functions in the cytoplasm while NARS2 functions in mitochondria, solely responsible for asparagine tRNA charging in these locations.

EEF1A1 (Elongation factor 1-alpha 1) up-regulates Asn-tRNA(Asn) (small molecule) by relocalization.
  Evidence (PMID 23699257; Homo sapiens): During protein synthesis, eEF1A binds to and delivers aminoacylated tRNAs (aa-tRNAs) to the elongating ribosome (Fig. 1). GTP bound to eEF1A is hydrolyzed upon codon-anticodon match between an aa-tRNA in the A site of the ribosome and mRNA bound to the ribosome.

EEF1A1P5 (Putative elongation factor 1-alpha-like 3) up-regulates Asn-tRNA(Asn) (small molecule) by relocalization.
  Evidence (PMID 23699257; Homo sapiens): During protein synthesis, eEF1A binds to and delivers aminoacylated tRNAs (aa-tRNAs) to the elongating ribosome (Fig. 1). GTP bound to eEF1A is hydrolyzed upon codon-anticodon match between an aa-tRNA in the A site of the ribosome and mRNA bound to the ribosome.

EEF1A2 (Elongation factor 1-alpha 2) up-regulates Asn-tRNA(Asn) (small molecule) by relocalization.
  Evidence (PMID 23699257; Homo sapiens): During protein synthesis, eEF1A binds to and delivers aminoacylated tRNAs (aa-tRNAs) to the elongating ribosome (Fig. 1). GTP bound to eEF1A is hydrolyzed upon codon-anticodon match between an aa-tRNA in the A site of the ribosome and mRNA bound to the ribosome.